RHEA:25860: GTP cyclohydrolase IV

Enzyme classification: EC 3.5.4.39, GTP cyclohydrolase IV
Equation: GTP + H2O = 7,8-dihydroneopterin 2',3'-cyclic phosphate + formate + diphosphate + H(+)
Participants:
- GTP [GTP(4−)]: CHEBI:37565; formula C10H12N5O14P3, charge -4; SMILES Nc1nc2c(ncn2[C@@H]2O[C@H](COP(=O)([O-])OP(=O)([O-])OP(=O)([O-])[O-])[C@@H](O)[C@H]2O)c(=O)[nH]1
- H2O [water]: CHEBI:15377; formula H2O, charge 0; SMILES O
- 7,8-dihydroneopterin 2',3'-cyclic phosphate [7,8-dihydro-D-neopterin 2',3'-cyclic phosphate(1−)]: CHEBI:58854; formula C9H11N5O6P, charge -1; SMILES Nc1nc2c(c(=O)[nH]1)N=C([C@H](O)[C@H]1COP(=O)([O-])O1)CN2
- formate: CHEBI:15740; formula CHO2, charge -1; SMILES O=C[O-]
- diphosphate [diphosphate(3−)]: CHEBI:33019; formula HO7P2, charge -3; SMILES O=P([O-])([O-])OP(=O)([O-])O
- H(+) [hydron]: CHEBI:15378; formula H, charge 1; SMILES [H+]
Reaction SMILES (left to right): NC1=NC2=C(N=CN2[C@@H]2O[C@H](COP(=O)([O-])OP(=O)([O-])OP(=O)([O-])[O-])[C@@H](O)[C@H]2O)C(=O)N1.[H]O[H]>>NC1=NC2=C(N=C([C@H](O)[C@H]3COP(=O)([O-])O3)CN2)C(=O)N1.[H]C(=O)[O-].O=P([O-])([O-])OP(=O)([O-])O.[H+]
Status: approved, chemically balanced.
Gene Ontology function: GO:0044682 GTP cyclohydrolase IV activity
Cross-references: MetaCyc RXN-10063; KEGG R10348

Enzymes curated in Swiss-Prot (38 proteins, 37 organisms):
- Methanocaldococcus jannaschii (strain ATCC 43067 / DSM 2661 / JAL-1 / JCM 10045 / NBRC 100440) (Methanococcus jannaschii): mptA, GTP cyclohydrolase MptA (Q58185; experimental; PMID:17497938)
- Aeropyrum pernix (strain ATCC 700893 / DSM 11879 / JCM 9820 / NBRC 100138 / K1): mptA, GTP cyclohydrolase MptA (Q9Y9I0; by sequence model)
- Archaeoglobus fulgidus (strain ATCC 49558 / DSM 4304 / JCM 9628 / NBRC 100126 / VC-16): mptA, GTP cyclohydrolase MptA (O29088; by sequence model)
- Haloarcula marismortui (strain ATCC 43049 / DSM 3752 / JCM 8966 / VKM B-1809) (Halobacterium marismortui): mptA, GTP cyclohydrolase MptA (Q5UXK3; by sequence model)
- Halobacterium salinarum (strain ATCC 29341 / DSM 671 / R1): mptA, GTP cyclohydrolase MptA (B0R6L9; by sequence model)
- Halobacterium salinarum (strain ATCC 700922 / JCM 11081 / NRC-1) (Halobacterium halobium): mptA, GTP cyclohydrolase MptA (Q9HNX6; by sequence model)
- Haloferax volcanii (strain ATCC 29605 / DSM 3757 / JCM 8879 / NBRC 14742 / NCIMB 2012 / VKM B-1768 / DS2) (Halobacterium volcanii): mptA, GTP cyclohydrolase MptA (D4GWJ7; by sequence model)
- Haloquadratum walsbyi (strain DSM 16790 / HBSQ001): mptA, GTP cyclohydrolase MptA (Q18F47; by sequence model)
- Korarchaeum cryptofilum (strain OPF8): mptA, GTP cyclohydrolase MptA (B1L550; by sequence model)
- Methanobrevibacter smithii (strain ATCC 35061 / DSM 861 / OCM 144 / PS): mptA, GTP cyclohydrolase MptA (A5UM10; by sequence model)
- Methanocella arvoryzae (strain DSM 22066 / NBRC 105507 / MRE50): mptA1, GTP cyclohydrolase MptA 1 (Q0W6F5; by sequence model); mptA2, GTP cyclohydrolase MptA 2 (Q0W8U7; by sequence model)
- Methanococcoides burtonii (strain DSM 6242 / NBRC 107633 / OCM 468 / ACE-M): mptA, GTP cyclohydrolase MptA (Q12ZQ0; by sequence model)
- Methanococcus aeolicus (strain ATCC BAA-1280 / DSM 17508 / OCM 812 / Nankai-3): mptA, GTP cyclohydrolase MptA (A6UW53; by sequence model)
- Methanococcus maripaludis (strain C5 / ATCC BAA-1333): mptA, GTP cyclohydrolase MptA (A4G0F9; by sequence model)
- Methanococcus maripaludis (strain C6 / ATCC BAA-1332): mptA, GTP cyclohydrolase MptA (A9A8Q7; by sequence model)
- Methanococcus maripaludis (strain C7 / ATCC BAA-1331): mptA, GTP cyclohydrolase MptA (A6VI22; by sequence model)
- Methanococcus maripaludis (strain DSM 14266 / JCM 13030 / NBRC 101832 / S2 / LL): mptA, GTP cyclohydrolase MptA (Q6M183; by sequence model)
- Methanococcus vannielii (strain ATCC 35089 / DSM 1224 / JCM 13029 / OCM 148 / SB): mptA, GTP cyclohydrolase MptA (A6UR12; by sequence model)
- Methanocorpusculum labreanum (strain ATCC 43576 / DSM 4855 / Z): mptA, GTP cyclohydrolase MptA (A2SPE0; by sequence model)
- Methanoculleus marisnigri (strain ATCC 35101 / DSM 1498 / JR1): mptA, GTP cyclohydrolase MptA (A3CXJ6; by sequence model)
- Methanopyrus kandleri (strain AV19 / DSM 6324 / JCM 9639 / NBRC 100938): mptA, GTP cyclohydrolase MptA (Q8TY21; by sequence model)
- Methanoregula boonei (strain DSM 21154 / JCM 14090 / 6A8): mptA, GTP cyclohydrolase MptA (A7I5I7; by sequence model)
- Methanosarcina acetivorans (strain ATCC 35395 / DSM 2834 / JCM 12185 / C2A): mptA, GTP cyclohydrolase MptA (Q8THJ7; by sequence model)
- Methanosarcina barkeri (strain Fusaro / DSM 804): mptA, GTP cyclohydrolase MptA (Q46D91; by sequence model)
- Methanosarcina mazei (strain ATCC BAA-159 / DSM 3647 / Goe1 / Go1 / JCM 11833 / OCM 88) (Methanosarcina frisia): mptA, GTP cyclohydrolase MptA (Q8PXJ6; by sequence model)
- Methanosphaera stadtmanae (strain ATCC 43021 / DSM 3091 / JCM 11832 / MCB-3): mptA, GTP cyclohydrolase MptA (Q2NI42; by sequence model)
- Methanospirillum hungatei JF-1 (strain ATCC 27890 / DSM 864 / NBRC 100397 / JF-1): mptA, GTP cyclohydrolase MptA (Q2FNB7; by sequence model)
- Methanothermobacter thermautotrophicus (strain ATCC 29096 / DSM 1053 / JCM 10044 / NBRC 100330 / Delta H) (Methanobacterium thermoautotrophicum): mptA, GTP cyclohydrolase MptA (O27264; by sequence model)
- Methanothrix thermoacetophila (strain DSM 6194 / JCM 14653 / NBRC 101360 / PT) (Methanosaeta thermophila): mptA, GTP cyclohydrolase MptA (A0B624; by sequence model)
- Natronomonas pharaonis (strain ATCC 35678 / DSM 2160 / CIP 103997 / JCM 8858 / NBRC 14720 / NCIMB 2260 / Gabara) (Halobacterium pharaonis): mptA, GTP cyclohydrolase MptA (Q3IR95; by sequence model)
- Picrophilus torridus (strain ATCC 700027 / DSM 9790 / JCM 10055 / NBRC 100828 / KAW 2/3): mptA, GTP cyclohydrolase MptA (Q6L0A8; by sequence model)
- Pyrococcus abyssi (strain GE5 / Orsay): mptA, GTP cyclohydrolase MptA (Q9V1S9; by sequence model)
- Pyrococcus furiosus (strain ATCC 43587 / DSM 3638 / JCM 8422 / Vc1): mptA, GTP cyclohydrolase MptA (Q8TZZ2; by sequence model)
- Pyrococcus horikoshii (strain ATCC 700860 / DSM 12428 / JCM 9974 / NBRC 100139 / OT-3): mptA, GTP cyclohydrolase MptA (O59447; by sequence model)
- Thermococcus kodakarensis (strain ATCC BAA-918 / JCM 12380 / KOD1) (Pyrococcus kodakaraensis (strain KOD1)): mptA, GTP cyclohydrolase MptA (Q5JH75; by sequence model)
- Thermoplasma acidophilum (strain ATCC 25905 / DSM 1728 / JCM 9062 / NBRC 15155 / AMRC-C165): mptA, GTP cyclohydrolase MptA (Q9HJ35; by sequence model)
- Thermoplasma volcanium (strain ATCC 51530 / DSM 4299 / JCM 9571 / NBRC 15438 / GSS1): mptA, GTP cyclohydrolase MptA (Q979C3; by sequence model)

Literature: PMID:17497938
